Organism: Bacillus subtilis 168
Source: CoryneRegNet 7

Targets (14):
- aprE (BSU_10300), serine alkaline protease (Ca(2+)-dependent subtilisin E): site GATATACCTAAATAGAGATAAAATCATCTCAAAAAAATGGGTCTACTAAAATATTATTCC, experimental (DBTBS), PMID 4219582, 809421, 809423, 3082852, 3136143, 1459944, 12950930, 15598897
Operon starting at BSU_39080
  - bglS (BSU_39070), endo-beta-1,3-1,4 glucanase: experimental (DBTBS), PMID 3086292
- comK (BSU_10420), competence transcription factor (CTF): site TTATTACTAGTCATTTAGTACCATTAAATATCATT, experimental (DBTBS), PMID 8083167, 8083168, 8955341, 10908654, 15598897
- degQ (BSU_31720), pleiotropic regulator: experimental (DBTBS), PMID 1688843, 1901055
- ispA (BSU_13190), intracellular serine protease: experimental (DBTBS), PMID 3121583
Operon starting at BSU_38410
  - sacX (BSU_38410), negative regulator of SacY: site GTCTTAAAGGTTTTTTTCATTCTAAGAACACCACACACAACCTTTTTCCCATCCATT, experimental (DBTBS), PMID 1400159
- sipS (BSU_23310), type I signal peptidase: site GATGTAATGAAAAGGAGATCG, experimental (DBTBS), PMID 8951809, 9694797
Operon starting at BSU_38930
  - yxjJ (BSU_38930), hypothetical protein: experimental (DBTBS), PMID 9537385
- amyE (BSU_03040), alpha-amylase: experimental (DBTBS), PMID 809421, 809423, 827683
- ispA (BSU_24280), farnesyl diphosphate synthase: experimental (DBTBS), PMID 3121583
- nprE (BSU_14700), extracellular neutral metalloprotease: experimental (DBTBS), PMID 4219582, 809421, 809423, 3136143
Operon starting at BSU_34450
  - sacB (BSU_34450), levansucrase; levanase (moonlighting): experimental (DBTBS), PMID 4219582, 827683, 6084047, 3086292, 2428811, 2835582
- sipT (BSU_14410), type I signal peptidase: site TTTTTTATGATAAAGTAAAAGA, experimental (DBTBS), PMID 9694797
Operon starting at BSU_39230
  - wapA (BSU_39230), cell wall-associated tRNA nuclease precursor; intercellular growth inhibitor: site ATATTACTTTTATTACA and AAAAATATTGTAATGATATTTCAG, experimental (DBTBS), PMID 9537385

Regulon: degU regulon
Regulator gene: BSU_35490, two-component response regulator
